Pathway figure: Complex interaction between severe acute respiratory syndrome-coronavirus-2 (SARS-CoV-2), nicotine and the renin-angiotensin-aldosterone system
Paper: Nicotine treatment and smoking cessation in the era of COVID-19 pandemic: an interesting alliance. Afroditi K. Boutou, et al. ERJ Open Res. 2020 Jul;6(3):00306-2020. PMC7418819, F1
Text mining of the figure suggests these Homo sapiens genes: AGTR1, ACE2, IL1B, TNF, IL6, IL1A

Caption: The complex interaction between severe acute respiratory syndrome-coronavirus-2 (SARS-CoV-2), nicotine and the renin-angiotensin-aldosterone system. SARS-CoV-2 binds to the its functional receptor on alveolar epithelial cells, that is angiotensin-converting enzyme (ACE)2. This binding results in viral endocytosis and replication, along with ACE2 downregulation. Nicotine might interact with RAAS in multiple ways: 1) by upregulating angiotensin II type I receptor, and thus by inducing angiotensin II deleterious effects; and 2) by downregulating ACE2, and thus reducing the number of potential virus entries or by upregulating ACE2, via nicotinic acetylcholine receptor α7 subunit (α7-nAChR). The latter signalling pathway may also result in the downregulation of cytokine production by the macrophages [, ]. AT1R: angiotensin II type I receptor; TNF: tumour necrosis factor; IL: interleukin.
